Pathway figure: Changes of representative metabolites in metabolic pathway
Paper: Shengui Sansheng San Ameliorates Cerebral Energy Deficiency via Citrate Cycle After Ischemic Stroke. Cheng Luo, et al. Front Pharmacol. 2019;10:386. PMC6489525, F5
Possible Homo sapiens genes, matched automatically to the figure's text: CS, PDHB, DLAT, DLD, PDHA1, PDHA2, PDHX
